Blood Glucose (part 4 of 11)
Rattus norvegicus, Comparative Toxicogenomics Database, MeSH D001786

- Ethanol inhibits the reaction [[[Oxygen deficiency co-treated with Blood Glucose deficiency] co-treated with [Oxygen co-treated with Blood Glucose]] results in increased expression of HMOX1 protein] (PMID 26747958)
- Hemin promotes the reaction [[[Oxygen deficiency co-treated with Blood Glucose deficiency] co-treated with [Oxygen co-treated with Blood Glucose]] results in increased expression of HMOX1 mRNA] (PMID 26747958)
- Hemin promotes the reaction [[[Oxygen deficiency co-treated with Blood Glucose deficiency] co-treated with [Oxygen co-treated with Blood Glucose]] results in increased expression of HMOX1 protein] (PMID 26747958)
- MIR30C1 mRNA promotes the reaction [[[Oxygen deficiency co-treated with Blood Glucose deficiency] co-treated with [Oxygen co-treated with Blood Glucose]] results in increased expression of HMOX1 protein] (PMID 34217758)
- [[[[Oxygen deficiency co-treated with Blood Glucose deficiency] co-treated with [Oxygen co-treated with Blood Glucose]] co-treated with Ethanol] co-treated with zinc protoporphyrin] results in increased expression of HMOX1 mRNA (PMID 26747958)
- [[[Oxygen deficiency co-treated with Blood Glucose deficiency] co-treated with [Oxygen co-treated with Blood Glucose]] co-treated with zinc protoporphyrin] results in increased expression of HMOX1 mRNA (PMID 26747958)
- [[Oxygen deficiency co-treated with Blood Glucose deficiency] co-treated with [Oxygen co-treated with Blood Glucose]] results in increased expression of HMOX1 mRNA (PMID 26747958)
- [[Oxygen deficiency co-treated with Blood Glucose deficiency] co-treated with [Oxygen co-treated with Blood Glucose]] results in increased expression of HMOX1 protein (PMID 26747958, 34217758, 34351043)
- [Oxygen deficiency co-treated with Blood Glucose deficiency co-treated with Particulate Matter] results in increased expression of HMOX1 mRNA (PMID 33729688)
- [Oxygen deficiency co-treated with Blood Glucose deficiency] results in increased expression of HMOX1 protein (PMID 35191607)
- PHLDA3 protein inhibits the reaction [[[Oxygen deficiency co-treated with Blood Glucose deficiency] co-treated with [Oxygen co-treated with Blood Glucose]] results in increased expression of HMOX1 protein] (PMID 34351043)
- zinc protoporphyrin inhibits the reaction [[[Oxygen deficiency co-treated with Blood Glucose deficiency] co-treated with [Oxygen co-treated with Blood Glucose]] results in increased expression of HMOX1 protein] (PMID 26747958)
- [Oxygen deficiency co-treated with Blood Glucose deficiency co-treated with Particulate Matter] results in increased expression of HNRNPAB mRNA (PMID 33729688)
- [Oxygen deficiency co-treated with Blood Glucose deficiency co-treated with Particulate Matter] results in increased expression of HR mRNA (PMID 33729688)
- [Oxygen deficiency co-treated with Blood Glucose deficiency co-treated with Particulate Matter] results in decreased expression of HSH2D mRNA (PMID 33729688)
- [Oxygen deficiency co-treated with Blood Glucose deficiency co-treated with Particulate Matter] results in increased expression of HSPA1A mRNA (PMID 33729688)
- [Blood Glucose deficiency co-treated with Oxygen deficiency] results in increased expression of HSPA1B mRNA (PMID 25322861)
- [Oxygen deficiency co-treated with Blood Glucose deficiency co-treated with Particulate Matter] results in increased expression of HSPA1B mRNA (PMID 33729688)
- [Blood Glucose deficiency co-treated with Oxygen deficiency] results in increased expression of HSPB1 mRNA (PMID 25322861)
- [Blood Glucose deficiency co-treated with Oxygen deficiency] results in increased expression of HSPB1 protein (PMID 25322861)
- [Oxygen deficiency co-treated with Blood Glucose deficiency co-treated with Particulate Matter] results in increased expression of HSPB1 mRNA (PMID 33729688)
- [Oxygen deficiency co-treated with Blood Glucose deficiency co-treated with Particulate Matter] results in increased expression of HSPH1 mRNA (PMID 33729688)
- [Oxygen deficiency co-treated with Blood Glucose deficiency co-treated with Particulate Matter] results in increased expression of HTR7 mRNA (PMID 33729688)
- [Oxygen deficiency co-treated with Blood Glucose deficiency co-treated with Particulate Matter] results in increased expression of ICAM5 mRNA (PMID 33729688)
- [dan-shen root extract co-treated with Andrographis paniculata extract] inhibits the reaction [[Oxygen deficiency co-treated with Blood Glucose deficiency co-treated with Particulate Matter] results in decreased expression of IER2 mRNA] (PMID 33729688)
- [Oxygen deficiency co-treated with Blood Glucose deficiency co-treated with Particulate Matter] results in decreased expression of IER2 mRNA (PMID 33729688)
- [Oxygen deficiency co-treated with Blood Glucose deficiency co-treated with Particulate Matter] results in increased expression of IER5 mRNA (PMID 33729688)
- [dan-shen root extract co-treated with Andrographis paniculata extract] inhibits the reaction [[Oxygen deficiency co-treated with Blood Glucose deficiency co-treated with Particulate Matter] results in decreased expression of IFGGA4L mRNA] (PMID 33729688)
- [Oxygen deficiency co-treated with Blood Glucose deficiency co-treated with Particulate Matter] results in decreased expression of IFGGA4L mRNA (PMID 33729688)
- [dan-shen root extract co-treated with Andrographis paniculata extract] inhibits the reaction [[Oxygen deficiency co-treated with Blood Glucose deficiency co-treated with Particulate Matter] results in decreased expression of IFI27L2B mRNA] (PMID 33729688)
- [Oxygen deficiency co-treated with Blood Glucose deficiency co-treated with Particulate Matter] results in decreased expression of IFI27L2B mRNA (PMID 33729688)
- [dan-shen root extract co-treated with Andrographis paniculata extract] inhibits the reaction [[Oxygen deficiency co-treated with Blood Glucose deficiency co-treated with Particulate Matter] results in decreased expression of IFI35 mRNA] (PMID 33729688)
- [Oxygen deficiency co-treated with Blood Glucose deficiency co-treated with Particulate Matter] results in decreased expression of IFI35 mRNA (PMID 33729688)
- [dan-shen root extract co-treated with Andrographis paniculata extract] inhibits the reaction [[Oxygen deficiency co-treated with Blood Glucose deficiency co-treated with Particulate Matter] results in decreased expression of IFI44 mRNA] (PMID 33729688)
- [Oxygen deficiency co-treated with Blood Glucose deficiency co-treated with Particulate Matter] results in decreased expression of IFI44 mRNA (PMID 33729688)
- [dan-shen root extract co-treated with Andrographis paniculata extract] inhibits the reaction [[Oxygen deficiency co-treated with Blood Glucose deficiency co-treated with Particulate Matter] results in decreased expression of IFI44L mRNA] (PMID 33729688)
- [Oxygen deficiency co-treated with Blood Glucose deficiency co-treated with Particulate Matter] results in decreased expression of IFI44L mRNA (PMID 33729688)
- [dan-shen root extract co-treated with Andrographis paniculata extract] inhibits the reaction [[Oxygen deficiency co-treated with Blood Glucose deficiency co-treated with Particulate Matter] results in decreased expression of IFI47 mRNA] (PMID 33729688)
- [Oxygen deficiency co-treated with Blood Glucose deficiency co-treated with Particulate Matter] results in decreased expression of IFI47 mRNA (PMID 33729688)
- [Oxygen deficiency co-treated with Blood Glucose deficiency co-treated with Particulate Matter] results in decreased expression of IFIH1 mRNA (PMID 33729688)
- [dan-shen root extract co-treated with Andrographis paniculata extract] inhibits the reaction [[Oxygen deficiency co-treated with Blood Glucose deficiency co-treated with Particulate Matter] results in decreased expression of IFIT1 mRNA] (PMID 33729688)
- [Oxygen deficiency co-treated with Blood Glucose deficiency co-treated with Particulate Matter] results in decreased expression of IFIT1 mRNA (PMID 33729688)
- [dan-shen root extract co-treated with Andrographis paniculata extract] inhibits the reaction [[Oxygen deficiency co-treated with Blood Glucose deficiency co-treated with Particulate Matter] results in decreased expression of IFIT2 mRNA] (PMID 33729688)
- [Oxygen deficiency co-treated with Blood Glucose deficiency co-treated with Particulate Matter] results in decreased expression of IFIT2 mRNA (PMID 33729688)
- [dan-shen root extract co-treated with Andrographis paniculata extract] inhibits the reaction [[Oxygen deficiency co-treated with Blood Glucose deficiency co-treated with Particulate Matter] results in decreased expression of IFIT3 mRNA] (PMID 33729688)
- [Oxygen deficiency co-treated with Blood Glucose deficiency co-treated with Particulate Matter] results in decreased expression of IFIT3 mRNA (PMID 33729688)
- [Oxygen deficiency co-treated with Blood Glucose deficiency co-treated with Particulate Matter] results in increased expression of IFITM10 mRNA (PMID 33729688)
- [Oxygen deficiency co-treated with Blood Glucose deficiency co-treated with Particulate Matter] results in increased expression of IFRD1 mRNA (PMID 33729688)
- [Oxygen deficiency co-treated with Blood Glucose deficiency co-treated with Particulate Matter] results in decreased expression of IGDCC4 mRNA (PMID 33729688)
- [Oxygen deficiency co-treated with Blood Glucose deficiency co-treated with Particulate Matter] results in increased expression of IGFBP3 mRNA (PMID 33729688)
- [Oxygen deficiency co-treated with Blood Glucose deficiency co-treated with Particulate Matter] results in decreased expression of IGFBP5 mRNA (PMID 33729688)
- [Oxygen deficiency co-treated with Blood Glucose deficiency co-treated with Particulate Matter] results in decreased expression of IGFBP6 mRNA (PMID 33729688)
- [Oxygen deficiency co-treated with Blood Glucose deficiency co-treated with Particulate Matter] results in increased expression of IGSF6 mRNA (PMID 33729688)
- [dan-shen root extract co-treated with Andrographis paniculata extract] inhibits the reaction [[Oxygen deficiency co-treated with Blood Glucose deficiency co-treated with Particulate Matter] results in decreased expression of IGTP mRNA] (PMID 33729688)
- [Oxygen deficiency co-treated with Blood Glucose deficiency co-treated with Particulate Matter] results in decreased expression of IGTP mRNA (PMID 33729688)
- [Oxygen deficiency co-treated with Blood Glucose deficiency co-treated with Particulate Matter] results in increased expression of IKBKE mRNA (PMID 33729688)
- [Blood Glucose deficiency co-treated with Oxygen deficiency] results in increased expression of IL10 mRNA (PMID 29560022)
- HU 308 promotes the reaction [[Blood Glucose deficiency co-treated with Oxygen deficiency] results in increased expression of IL10 mRNA] (PMID 29560022)
- iodopravadoline inhibits the reaction [peoniflorin promotes the reaction [[Blood Glucose deficiency co-treated with Oxygen deficiency] results in increased expression of IL10 mRNA]] (PMID 29560022)
- peoniflorin promotes the reaction [[Blood Glucose deficiency co-treated with Oxygen deficiency] results in increased expression of IL10 mRNA] (PMID 29560022)
- [Oxygen deficiency co-treated with Blood Glucose deficiency co-treated with Particulate Matter] results in increased expression of IL11 mRNA (PMID 33729688)
- [Oxygen deficiency co-treated with Blood Glucose deficiency co-treated with Particulate Matter] results in increased expression of IL17RA mRNA (PMID 33729688)
- [dan-shen root extract co-treated with Andrographis paniculata extract] inhibits the reaction [[Oxygen deficiency co-treated with Blood Glucose deficiency co-treated with Particulate Matter] results in increased expression of and results in increased secretion of IL18 protein] (PMID 33729688)
- diosmetin inhibits the reaction [[Oxygen deficiency co-treated with Blood Glucose deficiency] results in increased expression of IL18 protein] (PMID 35191607)
- [Oxygen deficiency co-treated with Blood Glucose deficiency co-treated with Particulate Matter] results in increased expression of and results in increased secretion of IL18 protein (PMID 33729688)
- [Oxygen deficiency co-treated with Blood Glucose deficiency] results in increased expression of IL18 mRNA (PMID 26464617)
- [Oxygen deficiency co-treated with Blood Glucose deficiency] results in increased expression of IL18 protein (PMID 26464617, 35191607)
- Resveratrol inhibits the reaction [[Oxygen deficiency co-treated with Blood Glucose deficiency] results in increased expression of IL18 mRNA] (PMID 26464617)
- Resveratrol inhibits the reaction [[Oxygen deficiency co-treated with Blood Glucose deficiency] results in increased expression of IL18 protein] (PMID 26464617)
- [Oxygen deficiency co-treated with Blood Glucose deficiency co-treated with Particulate Matter] results in increased expression of IL18RAP mRNA (PMID 33729688)
- [dan-shen root extract co-treated with Andrographis paniculata extract] inhibits the reaction [[Oxygen deficiency co-treated with Blood Glucose deficiency co-treated with Particulate Matter] results in increased expression of and results in increased secretion of IL1A protein] (PMID 33729688)
- [Oxygen deficiency co-treated with Blood Glucose deficiency co-treated with Particulate Matter] results in increased expression of and results in increased secretion of IL1A protein (PMID 33729688)
- [Antagomirs results in decreased expression of MIR30C1 mRNA] promotes the reaction [[[Oxygen deficiency co-treated with Blood Glucose deficiency] co-treated with [Oxygen co-treated with Blood Glucose]] results in increased expression of IL1B protein] (PMID 34217758)
- [Blood Glucose deficiency co-treated with Oxygen deficiency] results in increased expression of IL1B mRNA (PMID 29560022)
- Dehydroascorbic Acid inhibits the reaction [Blood Glucose affects the expression of IL1B protein] (PMID 15737438)
- diosmetin inhibits the reaction [[Oxygen deficiency co-treated with Blood Glucose deficiency] results in increased expression of IL1B protein] (PMID 35191607)
- HU 308 inhibits the reaction [[Blood Glucose deficiency co-treated with Oxygen deficiency] results in increased expression of IL1B mRNA] (PMID 29560022)
- iodopravadoline inhibits the reaction [peoniflorin inhibits the reaction [[Blood Glucose deficiency co-treated with Oxygen deficiency] results in increased expression of IL1B mRNA]] (PMID 29560022)
- Mifepristone inhibits the reaction [[Oxygen deficiency co-treated with Blood Glucose deficiency] results in increased expression of IL1B protein] (PMID 30229846)
- MIR30C1 mRNA inhibits the reaction [[[Oxygen deficiency co-treated with Blood Glucose deficiency] co-treated with [Oxygen co-treated with Blood Glucose]] results in increased expression of IL1B protein] (PMID 34217758)
- [[Oxygen deficiency co-treated with Blood Glucose deficiency] co-treated with [Oxygen co-treated with Blood Glucose]] results in increased expression of IL1B protein (PMID 34217758, 34351043)
- [[Oxygen deficiency co-treated with Blood Glucose deficiency] co-treated with [Oxygen co-treated with Blood Glucose]] results in increased secretion of IL1B protein (PMID 27064547)
- [Oxygen deficiency co-treated with Blood Glucose deficiency] results in increased expression of IL1B mRNA (PMID 25214260, 26464617, 30611788)
- [Oxygen deficiency co-treated with Blood Glucose deficiency] results in increased expression of IL1B protein (PMID 26464617, 30229846, 30611788)
- peoniflorin inhibits the reaction [[Blood Glucose deficiency co-treated with Oxygen deficiency] results in increased expression of IL1B mRNA] (PMID 29560022)
- PHLDA3 protein promotes the reaction [[[Oxygen deficiency co-treated with Blood Glucose deficiency] co-treated with [Oxygen co-treated with Blood Glucose]] results in increased expression of IL1B protein] (PMID 34351043)
- Resveratrol inhibits the reaction [[[Oxygen deficiency co-treated with Blood Glucose deficiency] co-treated with [Oxygen co-treated with Blood Glucose]] results in increased secretion of IL1B protein] (PMID 27064547)
- Resveratrol inhibits the reaction [[Oxygen deficiency co-treated with Blood Glucose deficiency] results in increased expression of IL1B mRNA] (PMID 26464617)
- Resveratrol inhibits the reaction [[Oxygen deficiency co-treated with Blood Glucose deficiency] results in increased expression of IL1B protein] (PMID 26464617)
- RSVA314 inhibits the reaction [[Oxygen deficiency co-treated with Blood Glucose deficiency] results in increased expression of IL1B mRNA] (PMID 25214260)
- RSVA405 inhibits the reaction [[Oxygen deficiency co-treated with Blood Glucose deficiency] results in increased expression of IL1B mRNA] (PMID 25214260)
- Streptozocin promotes the reaction [[Oxygen deficiency co-treated with Blood Glucose deficiency] results in increased expression of IL1B mRNA] (PMID 30611788)
- Streptozocin promotes the reaction [[Oxygen deficiency co-treated with Blood Glucose deficiency] results in increased expression of IL1B protein] (PMID 30611788)
- [Oxygen deficiency co-treated with Blood Glucose deficiency co-treated with Particulate Matter] results in increased expression of IL1R2 mRNA (PMID 33729688)
- [Oxygen deficiency co-treated with Blood Glucose deficiency co-treated with Particulate Matter] results in increased expression of IL1RL2 mRNA (PMID 33729688)
- [Oxygen deficiency co-treated with Blood Glucose deficiency co-treated with Particulate Matter] results in increased expression of IL1RN mRNA (PMID 33729688)
- [Oxygen deficiency co-treated with Blood Glucose deficiency co-treated with Particulate Matter] results in increased expression of IL22RA2 mRNA (PMID 33729688)
- [dan-shen root extract co-treated with Andrographis paniculata extract] inhibits the reaction [[Oxygen deficiency co-treated with Blood Glucose deficiency co-treated with Particulate Matter] results in increased expression of and results in increased secretion of IL33 protein] (PMID 33729688)
- [Oxygen deficiency co-treated with Blood Glucose deficiency co-treated with Particulate Matter] results in increased expression of and results in increased secretion of IL33 protein (PMID 33729688)
- [Antagomirs results in decreased expression of MIR30C1 mRNA] promotes the reaction [[[Oxygen deficiency co-treated with Blood Glucose deficiency] co-treated with [Oxygen co-treated with Blood Glucose]] results in increased expression of IL6 protein] (PMID 34217758)
- [Blood Glucose deficiency co-treated with Oxygen deficiency] results in increased expression of IL6 mRNA (PMID 27693381, 29560022)
- [dan-shen root extract co-treated with Andrographis paniculata extract] inhibits the reaction [[Oxygen deficiency co-treated with Blood Glucose deficiency co-treated with Particulate Matter] results in increased expression of and results in increased secretion of IL6 protein] (PMID 33729688)
- HU 308 inhibits the reaction [[Blood Glucose deficiency co-treated with Oxygen deficiency] results in increased expression of IL6 mRNA] (PMID 29560022)
- Mifepristone inhibits the reaction [[Oxygen deficiency co-treated with Blood Glucose deficiency] results in increased expression of IL6 protein] (PMID 30229846)
- MIR30C1 mRNA inhibits the reaction [[[Oxygen deficiency co-treated with Blood Glucose deficiency] co-treated with [Oxygen co-treated with Blood Glucose]] results in increased expression of IL6 protein] (PMID 34217758)
- N-(oxo-5,6-dihydrophenanthridin-2-yl)-N,N-dimethylacetamide hydrochloride inhibits the reaction [[Oxygen deficiency co-treated with Blood Glucose deficiency] results in increased expression of IL6 mRNA] (PMID 25221900)
- N-(oxo-5,6-dihydrophenanthridin-2-yl)-N,N-dimethylacetamide hydrochloride inhibits the reaction [[Oxygen deficiency co-treated with Blood Glucose deficiency] results in increased secretion of IL6 protein] (PMID 25221900)
- [[Oxygen deficiency co-treated with Blood Glucose deficiency] co-treated with [Oxygen co-treated with Blood Glucose]] results in increased expression of IL6 protein (PMID 34217758, 34351043)
- [Oxygen deficiency co-treated with Blood Glucose deficiency co-treated with Particulate Matter] results in increased expression of and results in increased secretion of IL6 protein (PMID 33729688)
- [Oxygen deficiency co-treated with Blood Glucose deficiency co-treated with Particulate Matter] results in increased expression of IL6 mRNA (PMID 33729688)
- [Oxygen deficiency co-treated with Blood Glucose deficiency] results in increased expression of IL6 mRNA (PMID 25214260, 25221900, 30611788)
- [Oxygen deficiency co-treated with Blood Glucose deficiency] results in increased expression of IL6 protein (PMID 30229846, 30611788)
- [Oxygen deficiency co-treated with Blood Glucose deficiency] results in increased secretion of IL6 protein (PMID 25221900)
- peoniflorin inhibits the reaction [[Blood Glucose deficiency co-treated with Oxygen deficiency] results in increased expression of IL6 mRNA] (PMID 29560022)
- PHLDA3 protein promotes the reaction [[[Oxygen deficiency co-treated with Blood Glucose deficiency] co-treated with [Oxygen co-treated with Blood Glucose]] results in increased expression of IL6 protein] (PMID 34351043)
- RSVA314 inhibits the reaction [[Oxygen deficiency co-treated with Blood Glucose deficiency] results in increased expression of IL6 mRNA] (PMID 25214260)
- RSVA405 inhibits the reaction [[Oxygen deficiency co-treated with Blood Glucose deficiency] results in increased expression of IL6 mRNA] (PMID 25214260)
- Streptozocin promotes the reaction [[Oxygen deficiency co-treated with Blood Glucose deficiency] results in increased expression of IL6 mRNA] (PMID 30611788)
- Streptozocin promotes the reaction [[Oxygen deficiency co-treated with Blood Glucose deficiency] results in increased expression of IL6 protein] (PMID 30611788)
- [Oxygen deficiency co-treated with Blood Glucose deficiency co-treated with Particulate Matter] results in increased expression of INHBA mRNA (PMID 33729688)
- [Oxygen deficiency co-treated with Blood Glucose deficiency co-treated with Particulate Matter] results in increased expression of INHBB mRNA (PMID 33729688)
- 3-((4-chlorobenzyl)oxy)-N-((1S)-1-phenylethyl)-2-thiophenecarboxamide promotes the reaction [INS1 protein results in increased uptake of Blood Glucose] (PMID 19694723)
- INS1 protein results in increased uptake of Blood Glucose (PMID 20079400)
- Streptozocin inhibits the reaction [Blood Glucose results in increased secretion of INS1 protein] (PMID 16118471)
- TRH protein inhibits the reaction [Streptozocin inhibits the reaction [Blood Glucose results in increased secretion of INS1 protein]] (PMID 16118471)
- [dan-shen root extract co-treated with Andrographis paniculata extract] inhibits the reaction [[Oxygen deficiency co-treated with Blood Glucose deficiency co-treated with Particulate Matter] results in decreased expression of IRF7 mRNA] (PMID 33729688)
- [Oxygen deficiency co-treated with Blood Glucose deficiency co-treated with Particulate Matter] results in decreased expression of IRF7 mRNA (PMID 33729688)
- [dan-shen root extract co-treated with Andrographis paniculata extract] inhibits the reaction [[Oxygen deficiency co-treated with Blood Glucose deficiency co-treated with Particulate Matter] results in decreased expression of IRGM mRNA] (PMID 33729688)
- [Oxygen deficiency co-treated with Blood Glucose deficiency co-treated with Particulate Matter] results in decreased expression of IRGM mRNA (PMID 33729688)
- [dan-shen root extract co-treated with Andrographis paniculata extract] inhibits the reaction [[Oxygen deficiency co-treated with Blood Glucose deficiency co-treated with Particulate Matter] results in decreased expression of ISG15 mRNA] (PMID 33729688)
- [Oxygen deficiency co-treated with Blood Glucose deficiency co-treated with Particulate Matter] results in decreased expression of ISG15 mRNA (PMID 33729688)
- [Oxygen deficiency co-treated with Blood Glucose deficiency co-treated with Particulate Matter] results in decreased expression of ISG20 mRNA (PMID 33729688)
- [Oxygen deficiency co-treated with Blood Glucose deficiency co-treated with Particulate Matter] results in increased expression of ITGA2 mRNA (PMID 33729688)
- [Oxygen deficiency co-treated with Blood Glucose deficiency co-treated with Particulate Matter] results in increased expression of ITGAD mRNA (PMID 33729688)
- [Oxygen deficiency co-treated with Blood Glucose deficiency] results in increased expression of ITGAM protein (PMID 25727173)
- Resveratrol inhibits the reaction [[Oxygen deficiency co-treated with Blood Glucose deficiency] results in increased expression of ITGAM protein] (PMID 25727173)
- [Oxygen deficiency co-treated with Blood Glucose deficiency co-treated with Particulate Matter] results in increased expression of ITGAX mRNA (PMID 33729688)
- [Oxygen deficiency co-treated with Blood Glucose deficiency co-treated with Particulate Matter] results in increased expression of ITGB2 mRNA (PMID 33729688)
- [Oxygen deficiency co-treated with Blood Glucose deficiency co-treated with Particulate Matter] results in increased expression of ITGB7 mRNA (PMID 33729688)
- [Oxygen deficiency co-treated with Blood Glucose deficiency co-treated with Particulate Matter] results in decreased expression of ITGBL1 mRNA (PMID 33729688)
- [Oxygen deficiency co-treated with Blood Glucose deficiency co-treated with Particulate Matter] results in increased expression of JAML mRNA (PMID 33729688)
- [Oxygen deficiency co-treated with Blood Glucose deficiency co-treated with Particulate Matter] results in decreased expression of KCNH2 mRNA (PMID 33729688)
- [Oxygen deficiency co-treated with Blood Glucose deficiency co-treated with Particulate Matter] results in decreased expression of KCNIP2 mRNA (PMID 33729688)
- [Oxygen deficiency co-treated with Blood Glucose deficiency co-treated with Particulate Matter] results in decreased expression of KCNJ11 mRNA (PMID 33729688)
- [Oxygen deficiency co-treated with Blood Glucose deficiency co-treated with Particulate Matter] results in increased expression of KCNK6 mRNA (PMID 33729688)
- diosmetin promotes the reaction [[Oxygen deficiency co-treated with Blood Glucose deficiency] results in decreased expression of KEAP1 protein] (PMID 35191607)
- [Oxygen deficiency co-treated with Blood Glucose deficiency] results in decreased expression of KEAP1 protein (PMID 35191607)
- [dan-shen root extract co-treated with Andrographis paniculata extract] inhibits the reaction [[Oxygen deficiency co-treated with Blood Glucose deficiency co-treated with Particulate Matter] results in decreased expression of KIF11 mRNA] (PMID 33729688)
- [Oxygen deficiency co-treated with Blood Glucose deficiency co-treated with Particulate Matter] results in decreased expression of KIF11 mRNA (PMID 33729688)
- [dan-shen root extract co-treated with Andrographis paniculata extract] inhibits the reaction [[Oxygen deficiency co-treated with Blood Glucose deficiency co-treated with Particulate Matter] results in decreased expression of KIF20A mRNA] (PMID 33729688)
- [Oxygen deficiency co-treated with Blood Glucose deficiency co-treated with Particulate Matter] results in decreased expression of KIF20A mRNA (PMID 33729688)
- [Oxygen deficiency co-treated with Blood Glucose deficiency co-treated with Particulate Matter] results in increased expression of KIF21B mRNA (PMID 33729688)
- [dan-shen root extract co-treated with Andrographis paniculata extract] inhibits the reaction [[Oxygen deficiency co-treated with Blood Glucose deficiency co-treated with Particulate Matter] results in decreased expression of KIF23 mRNA] (PMID 33729688)
- [Oxygen deficiency co-treated with Blood Glucose deficiency co-treated with Particulate Matter] results in decreased expression of KIF23 mRNA (PMID 33729688)
- [dan-shen root extract co-treated with Andrographis paniculata extract] inhibits the reaction [[Oxygen deficiency co-treated with Blood Glucose deficiency co-treated with Particulate Matter] results in decreased expression of KIF4A mRNA] (PMID 33729688)
- [Oxygen deficiency co-treated with Blood Glucose deficiency co-treated with Particulate Matter] results in decreased expression of KIF4A mRNA (PMID 33729688)
- [Oxygen deficiency co-treated with Blood Glucose deficiency co-treated with Particulate Matter] results in increased expression of KIT mRNA (PMID 33729688)
- [Oxygen deficiency co-treated with Blood Glucose deficiency co-treated with Particulate Matter] results in decreased expression of KLHDC8B mRNA (PMID 33729688)
- [dan-shen root extract co-treated with Andrographis paniculata extract] inhibits the reaction [[Oxygen deficiency co-treated with Blood Glucose deficiency co-treated with Particulate Matter] results in decreased expression of KLRK1 mRNA] (PMID 33729688)
- [Oxygen deficiency co-treated with Blood Glucose deficiency co-treated with Particulate Matter] results in decreased expression of KLRK1 mRNA (PMID 33729688)
- [dan-shen root extract co-treated with Andrographis paniculata extract] inhibits the reaction [[Oxygen deficiency co-treated with Blood Glucose deficiency co-treated with Particulate Matter] results in decreased expression of KNSTRN mRNA] (PMID 33729688)
